Organism: Mus musculus
Source: CORUM
Cell line: NIH 3T3 cells
Purification: anti bait coimmunoprecipitation
Reference: PMID 15001553

Subunits (2):
- Cd2ap (CD2-associated protein): CD2-associated protein
- Cbl (Cbl proto-oncogene): E3 ubiquitin-protein ligase CBL

Complex: Cbl-Cd2ap complex
Functions: protein binding; endocytosis; transport vesicle
